MNXR167445: reaction in the MetaNetX namespace

Reaction: 2 1-(9Z-octadecenoyl)-glycerol (MNXM1370565) = 1,2-di-(9Z-octadecenoyl)-glycerol (MNXM5401) + glycerol (MNXM89612)
Mass and charge balanced.
Compounds:
- 1-(9Z-octadecenoyl)-glycerol (MNXM1370565; chebi:75342), C21H40O4, charge 0, SMILES CCCCCCCC/C=C\CCCCCCCC(=O)OCC(O)CO
- 1,2-di-(9Z-octadecenoyl)-glycerol (MNXM5401; chebi:52323), C39H72O5, charge 0, SMILES CCCCCCCC/C=C\CCCCCCCC(=O)OCC(CO)OC(=O)CCCCCCC/C=C\CCCCCCCC
- glycerol (MNXM89612; chebi:17754), C3H8O3, charge 0, SMILES OCC(O)CO

The same reaction in each source database:
- Rhea 38323: 2 1-(9Z-octadecenoyl)-glycerol = 1,2-di-(9Z-octadecenoyl)-glycerol + glycerol
